A pathway in Rattus norvegicus.

Steps of the pathway:
- (NP_001100467.1 (Maml1), Crebbp, NP_001100520.1 (Kat2a), NP_001101145.1, Pcaf (Kat2b)) -> (NP_001102074.1 (Rbpjl), RBP-J)
- (NP_001102074.1 (Rbpjl), RBP-J) is linked to Inpp5k
- (NP_001100551.1 (Dvl3), Dvl2, DVL1) -| (Notch3, Notch2, Notch4 (Gpsm3), NOTC1_RAT (Notch1))
- (Notch3, Notch2, Notch4 (Gpsm3), NOTC1_RAT (Notch1)) -> (RGD1566181_predicted (Dtx3), LOC688965 (Dtx2), NP_001102523.1 (Dtx3l), DTX1, Dtx4)
- (Notch3, Notch2, Notch4 (Gpsm3), NOTC1_RAT (Notch1)) -> NICD + MAPK signaling pathway
- NICD -> DNA
- DNA -> (Hes5, Hes1)
- DNA -> PTCRA
- (Q2LC87_RAT (Numb), Numbl) -| (Notch3, Notch2, Notch4 (Gpsm3), NOTC1_RAT (Notch1))
- (Dll3, Dll1, NP_001101230.1 (Dll4)) -> (Notch3, Notch2, Notch4 (Gpsm3), NOTC1_RAT (Notch1)) (promoted by (Lfng, RFNG, Mfng))
- (PSEN2, APH1B, Tnf, Aph1a, Ncstn, Psen1) -> (Notch3, Notch2, Notch4 (Gpsm3), NOTC1_RAT (Notch1))
- (Jag2, Jag1) -| (Notch3, Notch2, Notch4 (Gpsm3), NOTC1_RAT (Notch1))
- Adam17 -> (Notch3, Notch2, Notch4 (Gpsm3), NOTC1_RAT (Notch1))
- MAPK signaling pathway -> gene expression (dashed line)

Also drawn, without a connecting line: (HDAC1, NM_001108334.1 (Ncor2), Kcnj5, Ctbp1, Ctbp2, HDAC2)

Gene products (45): Maml1, Psen2, Aph1b, Rbpjl, Dvl3, Dtx3, Dll3, Jag2, Hdac1, Jag1, Dtx2, Numb, Lfng, Ncor2, Tnf, Ptcra, Dvl2, Crebbp, Dtx3l, Kat2a, Aph1a, Notch3, Dtx1, Adam17, Notch2, Dll1, Dvl1, Dll4, Numbl, Rfng, Ncstn, Gpsm3, Notch1, Kcnj5, Ctbp1, Inpp5k, Mfng, Hes5, Hes1, Dtx4, Psen1, NP_001101145.1, Ctbp2, Kat2b, Hdac2

This is the pathway: Notch signaling pathway
Rattus norvegicus pathway, WikiPathways WP517
This pathway was inferred from Homo sapiens pathway WP268(r29891)] with a 82% conversion rate.
Classified as: Notch signaling pathway

The Notch signaling pathway is an evolutionarily conserved, intercellular signaling mechanism essential for proper embryonic development in all metazoan organisms in the Animal kingdom. The Notch proteins (Notch1-Notch4 in vertebrates) are single-pass receptors that are activated by the Delta (or Delta-like) and Jagged/Serrate families of membrane-bound ligands. They are transported to the plasma membrane as cleaved, but otherwise intact polypeptides. Interaction with ligand leads to two additional proteolytic cleavages that liberate the Notch intracellular domain (NICD) from the plasma membrane. The NICD translocates to the nucleus, where it forms a complex with the DNA binding protein CSL, displacing a histone deacetylase (HDAc)-co-repressor (CoR) complex from CSL. Components of an activation complex, such as MAML1 and histone acetyltransferases (HATs), are recruited to the NICD-CSL complex, leading to the transcriptional activation of Notch target genes.

Diagram labels: Notch Intracellular Domain; g-secretase complex; co-repressor complex; Ras/Map
Notes on components:
- RBP-J: aka RBP-Jkappa aka CBF1. Serves as a co-factor for the processed notch receptor after translocation to the nucleus to activate down-stream notch transcription. PMID: 15187023. In the nucleus, NIC (processed notch) regulates transcription through association with the DNA-binding protein RBP-J (also known as CBF1, KBF2, or CSL). The primary gene targets of RBP-J include members of the hairy and enhancer of split (HES) and hairy related transcription factor (HRT) families of basic-helix-loop-helix transcriptional repressors. In the absence of NIC, RBP-J actively represses transcription by way of recruitment of a corepressor complex.8 Nuclear translocation of NIC leads to dissociation of repressor proteins from RBP-J and formation of a coactivator complex.9-13. PMID: 15194757. RBP-J is a downstream target of the Notch pathway, a conserved signal transduction pathway that is important in development and cell fate determination (43). The intracellular domain (ICD) of activated Notch is released from the membrane through proteolytic cleavage and is translocated to the nucleus, where it is directed to target promoters through interaction with RBP-J (47, 68). RBP-J is a repressor in the ground state; its interaction with Notch ICD relieves this repression and turns on target genes. Interestingly, KSHV is not the only virus that has parasitized this pathway. Several viral transcription factors, e.g., EBNA2 and EBNA3 of Epstein-Barr virus and the 13S isoform of adenovirus E1A, are known to bind and activate target genes via RBP-J interactions (1, 22, 25, 26, 29). In all cases, the viral proteins target the same (central repressive) domain of RBP-J that is targeted by Notch, although KSHV RTA is capable of interactions with an additional region of RBP-J in vitro (33). RBP-J can bind RTA and recruit it to its cognate recognition site; when this happens, the activation function of RTA can relieve RBP-J-mediated repression and upregulate expression of the targeted gene. EMSA studies reveal that both sites A and C can bind to RBP-J; sequence inspection reveals that site A is a novel functional variant of known RBP-J recognition sites.  
References:
- Weinmaster G (1997) The ins and outs of notch signaling. Mol Cell Neurosci. PMID 9245493